RHEA:68296: L-seryl-[protein] + dodecanoyl-CoA = O-dodecanoyl-L-seryl-[protein] + CoA

Left side:
- L-seryl-[protein]: GENERIC:9863; reactive part L-serine residue (CHEBI:29999)
- dodecanoyl-CoA [lauroyl-CoA(4−)]: CHEBI:57375; formula C33H54N7O17P3S, charge -4; SMILES CCCCCCCCCCCC(=O)SCCNC(=O)CCNC(=O)[C@H](O)C(C)(C)COP(=O)([O-])OP(=O)([O-])OC[C@H]1O[C@@H](n2cnc3c(N)ncnc32)[C@H](O)[C@@H]1OP(=O)([O-])[O-]
Right side:
- O-dodecanoyl-L-seryl-[protein]: GENERIC:17466; reactive part O-dodecanoyl-L-serine residue (CHEBI:177292)
- CoA [coenzyme A(4−)]: CHEBI:57287; formula C21H32N7O16P3S, charge -4; SMILES CC(C)(COP(=O)([O-])OP(=O)([O-])OC[C@H]1O[C@@H](n2cnc3c(N)ncnc32)[C@H](O)[C@@H]1OP(=O)([O-])[O-])[C@@H](O)C(=O)NCCC(=O)NCCS
Reaction SMILES (left to right): *N[C@@H](CO)C(*)=O.CCCCCCCCCCCC(=O)SCCNC(=O)CCNC(=O)[C@H](O)C(C)(C)COP(=O)([O-])OP(=O)([O-])OC[C@H]1O[C@@H](N2C=NC3=C2N=CN=C3N)[C@H](O)[C@@H]1OP(=O)([O-])[O-]>>*N[C@@H](COC(=O)CCCCCCCCCCC)C(*)=O.CC(C)(COP(=O)([O-])OP(=O)([O-])OC[C@H]1O[C@@H](N2C=NC3=C2N=CN=C3N)[C@H](O)[C@@H]1OP(=O)([O-])[O-])[C@@H](O)C(=O)NCCC(=O)NCCS
Status: approved, chemically balanced.
Gene Ontology function: GO:0016412 serine O-acyltransferase activity
Specific form of: L-seryl-[protein] + a fatty acyl-CoA = O-fatty acyl-L-seryl-[protein] + CoA (RHEA:68272)

Enzymes curated in Swiss-Prot (4 proteins, 4 organisms):
- Homo sapiens (Human): MBOAT4, Membrane-bound ghrelin O-acyltransferase MBOAT4 (Q96T53; physiological direction left-to-right; experimental; PMID:18443287)
- Danio rerio (Zebrafish) (Brachydanio rerio): mboat4, Membrane-bound ghrelin O-acyltransferase mboat4 (B1Q006; physiological direction left-to-right; by similarity)
- Mus musculus (Mouse): Mboat4, Membrane-bound ghrelin O-acyltransferase MBOAT4 (P0C7A3; physiological direction left-to-right; by similarity)
- Rattus norvegicus (Rat): Mboat4, Membrane-bound ghrelin O-acyltransferase MBOAT4 (B1Q005; physiological direction left-to-right; by similarity)

Literature: PMID:18443287
